Globoid Cell Leukodystrophy
Source: PathBank, through Pathway Commons. Organism: Homo sapiens.
The pairs below are inferred automatically from reactions and complexes. Any citations are for those, not for the pair itself.

Binary relations derived from the pathway's reactions:
- ACER3 catalyses a step that precedes the step catalysed by KDSR, SPHK2.
- ARSA catalyses a step that precedes the step catalysed by GALC [PMID 235289, 239890, 1352993, 1670590, 1678251, 2562955 and 11 more].
- DEGS2 catalyses a step that precedes the step catalysed by ACER1, SGPP2, UGCG, UGT8.
- ENPP7 catalyses a step that precedes the step catalysed by SGMS1 [PMID 17449912].
- GLA catalyses a step that precedes the step catalysed by GALC [PMID 39940, 2717620, 3014515, 7504405, 7852280, 8281145 and 7 more].
- SGMS1 catalyses a step that precedes the step catalysed by ENPP7 [PMID 17449912].
- Each of PC(15:0/18:2(9Z,12Z)), Lecithin is consumed under control of SGMS1.
- Digalactosylceramide is consumed under control of GAL3ST1 [PMID 9030544]; GLA.
- Lecithin is consumed under control of SGMS1 [PMID 15271800].
- UDP-D-glucose is consumed under control of B4GALT6, UGCG.
- Each of Galactosylceramide (d18:1/18:0), Cerebroside is consumed under control of GAL3ST1, GALC, NEU3.
- UDP-D-glucose is consumed under control of B4GALT6; UGCG [PMID 15271800].
- Each of palmitoyl-CoA, L-serine is consumed under control of SPTLC1, SPTLC2.
- Each of sphingosine, phosphate(3-), N-octadecanoylsphingosine 1-phosphate is consumed under control of PLPP1.
- sphinganine is consumed under control of KDSR, SPHK2.
- ADP is consumed under control of SGPP2, SPHK2.
- sphinganine 1-phosphate is consumed under control of PLPP1, SGPL1, SGPP2.
- sphingomyelin d18:1 is consumed under control of ENPP7 [PMID 9520418, 10823942, 12566438, 12885774, 15458386].
- 3'-phospho-5'-adenylyl sulfate is consumed under control of GAL3ST1.
- N-acylsphinganine is consumed under control of ACER3, DEGS2.
- sphingosine 1-phosphate is consumed under control of SGPL1 [PMID 14570870]; SGPP2; SPHK2 [PMID 12531554, 12815058, 16520486, 16584625, 16996023].
- N-octadecanoylsphingosine is consumed under control of ACER1, CERK, SGMS1, SGPP2, UGCG, UGT8.
- beta-D-glucosyl-N-octadecanoylsphingosine is consumed under control of B4GALT6, GBA1.
- beta-D-galactosyl-(1->4)-beta-D-glucosyl-(1<->1)-N-octadecanoylsphingosine is consumed under control of GLB1.
- Each of PC(15:0/18:2(9Z,12Z)), Lecithin is used to produce 3-O-beta-D-galactopyranosyl-sn-glycerol, sphingomyelin d18:1.
- Digalactosylceramide is used to produce Cerebroside, Galactosylceramide (d18:1/18:0), adenosine 3',5'-bismonophosphate, alpha-D-galactose.
- UDP-D-glucose is used to produce UDP, beta-D-galactosyl-(1->4)-beta-D-glucosyl-(1<->1)-N-octadecanoylsphingosine, beta-D-glucosyl-N-octadecanoylsphingosine.
- Each of Galactosylceramide (d18:1/18:0), Cerebroside is used to produce N-octadecanoylsphingosine, adenosine 3',5'-bismonophosphate.
- Each of palmitoyl-CoA, L-serine is used to produce 3-dehydrosphinganine.
- sphingosine is used to produce sphingosine 1-phosphate [PMID 8413613, 10463951, 12531554, 16520486, 16584625, 16996023].
- sphinganine is used to produce 3-dehydrosphinganine, sphinganine 1-phosphate.
- ADP is used to produce ATP, sphinganine, sphingosine.
- sphinganine 1-phosphate is used to produce ATP, O-phosphoethanolamine, hexadecanal, sphinganine.
- sphingomyelin d18:1 is used to produce phosphocholine [PMID 16517606, 31495489]; N-octadecanoylsphingosine.
- 3'-phospho-5'-adenylyl sulfate is used to produce adenosine 3',5'-bismonophosphate.
- phosphate(3-) is used to produce sphingosine 1-phosphate.
- N-acylsphinganine is used to produce N-octadecanoylsphingosine, sphinganine.
- sphingosine 1-phosphate is used to produce ATP, hexadecanal; sphingosine [PMID 12531554, 12815058, 16520486, 16584625, 16996023]; O-phosphoethanolamine [PMID 14570870].
- N-octadecanoylsphingosine is used to produce 3-O-beta-D-galactopyranosyl-sn-glycerol, Cerebroside, Galactosylceramide (d18:1/18:0), N-octadecanoylsphingosine 1-phosphate, UDP, beta-D-glucosyl-N-octadecanoylsphingosine, sphingomyelin d18:1, sphingosine.
- N-octadecanoylsphingosine 1-phosphate is used to produce N-octadecanoylsphingosine.
- beta-D-glucosyl-N-octadecanoylsphingosine is used to produce D-glucopyranose, N-octadecanoylsphingosine, UDP, beta-D-galactosyl-(1->4)-beta-D-glucosyl-(1<->1)-N-octadecanoylsphingosine.
- beta-D-galactosyl-(1->4)-beta-D-glucosyl-(1<->1)-N-octadecanoylsphingosine is used to produce beta-D-glucosyl-N-octadecanoylsphingosine.
- ACER1 controls production of sphingosine.
- ACER3 controls production of sphinganine.
- ARSA controls production of Cerebroside, Galactosylceramide (d18:1/18:0); sulfate [PMID 235289, 239890, 1352993, 1670590, 1678251, 2562955 and 6 more].
- B4GALT6 controls production of UDP, beta-D-galactosyl-(1->4)-beta-D-glucosyl-(1<->1)-N-octadecanoylsphingosine.
- CERK controls production of N-octadecanoylsphingosine 1-phosphate.
- Each of DEGS2, GALC controls production of N-octadecanoylsphingosine.
- ENPP7 controls production of N-octadecanoylsphingosine, phosphocholine.
- GAL3ST1 controls production of adenosine 3',5'-bismonophosphate.
- GBA1 controls production of D-glucopyranose [PMID 11933202, 12667141, 15982918]; N-octadecanoylsphingosine.
- GLA controls production of Cerebroside, Galactosylceramide (d18:1/18:0); alpha-D-galactose [PMID 39940, 3014515, 7504405, 8370580, 8804427, 12471562 and 2 more].
- GLB1 controls production of beta-D-glucosyl-N-octadecanoylsphingosine.
- Each of KDSR, SPTLC1, SPTLC2 controls production of 3-dehydrosphinganine.
- PLPP1 controls production of N-octadecanoylsphingosine, sphinganine, sphingosine 1-phosphate.
- SGMS1 controls production of 3-O-beta-D-galactopyranosyl-sn-glycerol, sphingomyelin d18:1.
- SGPL1 controls production of O-phosphoethanolamine, hexadecanal [PMID 11018465, 14570870, 18558101, 30090628, 30635364].
- SGPP2 controls production of ATP, N-octadecanoylsphingosine 1-phosphate, sphinganine, sphingosine.
- SPHK2 controls production of ATP, sphinganine 1-phosphate; sphingosine [PMID 12531554, 12815058, 16520486, 16584625, 16996023].
- UGCG controls production of UDP, beta-D-glucosyl-N-octadecanoylsphingosine.
- UGT8 controls production of Cerebroside, Galactosylceramide (d18:1/18:0).
- Each of PC(15:0/18:2(9Z,12Z)), Lecithin reacts with N-octadecanoylsphingosine.
- Each of Digalactosylceramide, Galactosylceramide (d18:1/18:0), Cerebroside reacts with 3'-phospho-5'-adenylyl sulfate.
- UDP-D-glucose reacts with N-octadecanoylsphingosine, beta-D-glucosyl-N-octadecanoylsphingosine.
- palmitoyl-CoA reacts with L-serine.
- sphingosine reacts with phosphate(3-).
- ADP reacts with sphinganine 1-phosphate, sphingosine 1-phosphate.
- Found in complexes with one another: SPTLC1, SPTLC2 [PMID 14681455, 17023427, 17331073, 19416851, 33558761].

Genes (23): ACER1, ACER3, ARSA, B4GALT6, CERK, DEGS2, ENPP7, GAL3ST1, GALC, GBA1, GLA, GLB1, KDSR, NEU3, PLPP1, SGMS1, SGPL1, SGPP2, SPHK2, SPTLC1, SPTLC2, UGCG, UGT8
Small molecules (32): 3'-phospho-5'-adenylyl sulfate; 3-O-beta-D-galactopyranosyl-sn-glycerol; 3-dehydrosphinganine; ADP; ATP; Cerebroside; D-glucopyranose; Digalactosylceramide; Galactosylceramide (d18:1/18:0); L-serine; Lecithin; N-acylsphinganine; N-octadecanoylsphingosine; N-octadecanoylsphingosine 1-phosphate; O-phosphoethanolamine; PC(15:0/18:2(9Z,12Z)); UDP; UDP-D-glucose; adenosine 3',5'-bismonophosphate; alpha-D-galactose; beta-D-galactosyl-(1->4)-beta-D-glucosyl-(1<->1)-N-octadecanoylsphingosine; beta-D-glucosyl-N-octadecanoylsphingosine; hexadecanal; palmitoyl-CoA; phosphate(3-); phosphocholine; sphinganine; sphinganine 1-phosphate; sphingomyelin d18:1; sphingosine; sphingosine 1-phosphate; sulfate